# (Gal)2 (GalNAc)1 (GlcNAc)1 (LFuc)1 (Neu5Ac)1 (S)1
KEGG glycan G05123

[Properties]
- Mass: 1266.2
- Composition: (Gal)2 (GalNAc)1 (GlcNAc)1 (LFuc)1 (Neu5Ac)1 (S)1

[Cross-references]
- CCSD
- GlyTouCan: G54409FD
- JCGGDB: JCGG-STR011437
